Transcription factor: sna (snail)
Organism: Drosophila melanogaster
Source: DroID transcription factor to gene interactions

Targets from modENCODE-24-JAN-11 (1323):
CG7889, Ets97D, ArfGAP3, per, flip, CG6833, FBgn0037726, Taf7, amos, PpD5, spri, tai, CG2201, lncRNA:CR13130, RhoGAP18B, SMC3, OdsH, Dscam1, IFT46, Egfr, dome, CG13312, CG42637, peng, yellow-e3,
CG9406, Syx16, aop, Atg17, Pop4, CG3529, Dok, pcs, CG15876, PPP4R2r, CG14763, Zip42C.1, CG2202, hb, Droj2, nuf, CG12278, CG12320, Rab23, CG30184, CG7829, abd-A, ND-20L, eIF3f2, in,
mTerf3, mRpS18B, CG13428, Elba1, CG14817, lncRNA:noe, dunk, CG6724, CycT, so, tal-2A, kni, wda, rod, CG5107, vir, CG6294, gzl, Kap3, Mob2, Ac3, CG34214, CG13287, mRpL48, pins,
Alh, Pez, CG8032, FBgn0035411, sas, CG15382, Akap200, aru, out, CG8924, CG34266, Dgkepsilon, SC35, smash, Exo70, CG31988, snRNP-U1-70K, Sry-alpha, Rpt3, Rab5, neo, pll, Rassf, RnpS1, CG13334,
CG10674, Cyp6a2, CG6574, tara, EloA, Rab27, Pten, CAP, gem, unc, CG15740, Doa, CG13928, mRpL47, p38c, tal-AA, Atg5, Doc3, slmo, Hsp60A, CG43901, CtBP, Gcn2, CG43736, drongo,
Pask, Pka-C3, mino, bib, pum, Spn43Aa, tal-1A, CG12106, CG7394, E2f1, mbc, CG5196, CG11125, Kah, rdx, Trxr2, CG12057, ago, skd, FBgn0004364, CG15784, CG5245, G6P, gkt, jeb,
CG2915, Hsp60D, CG9581, Con, Muc26B, Spt3, CG1951, Fem-1, Tm1, CG31139, CG14785, CG4611, Caper, asRNA:CR32252, Met, Lrch, CG3857, CG32066, CenB1A, Eaf, CG8312, MESR3, mGluR, Nek2, Pdk1,
CG12883, CG42540, CG13314, Osi17, cav, pnt, Nepl12, PPO2, disco, opa, CG14780, mir-277, CG9154, CG15480, Csk, CG5003, toc, nAChRbeta3, Rint1, ox, CG7239, CG7080, mav, CG16815, CG31642,
Tbc1d22, Asap, CG17271, CG32548, E5, nmo, AnxB11, CG9254, sog, CG11693, CG9436, Or85f, lncRNA:CR30055, CG43897, ND-B15, Cdk4, upd2, AP-1gamma, dsh, Pgant7, CG12376, Hr3, CG4619, Herp, Invadolysin,
Hr96, Jon66Ci, Tnks, Ptp4E, Nepl4, CG34277, Trf4-1, Csp, CG13021, Vamp7, CG14835, crb, CG13454, Tango10, Spn43Ad, mir-124, Marcal1, Bmcp, eve, net, Eps-15, Pdss2, mRpS17, Mtpalpha, CG14005,
Pstk, grnd, S, Hou, bru3, gish, shot, Theg, CG4570, Usp10, Elp3, CG2310, CG9062, Nep2, CG17721, ranshi, CG33095, eEF1alpha2, CG11200, C3G, Nop60B, fus, Mad, CG6345, CG2962,
mir-8, yellow-e2, CG4892, Als2, CG2006, Dbx, rtv, Srp68, slbo, Bdp1, p47, CG4681, CG15459, ITP, CG12111, hyx, nht, TRAM, CG8389, Oseg2, CG31176, Vmat, Dhc62B, e(y)2, zfh1,
Magi, CG14982, CG7860, ND-MNLL, BtbVII, CG2100, CG15233, rin, Mco1, Ocho, CG5346, RabX6, CG31542, CG1504, Zw10, Cbl, CG9747, Inx2, Pep, emc, CG1544, La, CG12446, stx, p,
CG10877, CG32024, Rab8, Ald1, prt, htl, Ntf-2, CG33278, Pka-C1, wdb, CG8281, CG8060, DEF8, Bulli, mRpS10, CG15771, FucTB, lin-52, E(spl)m8-HLH, Cpr23B, CG10035, Ns3, CG31111, wb, Tsp29Fb,
Sema1b, CG32813, sm, RtGEF, Rad23, heph, CG15093, Elp1, stet, tio, CG4151, sna, mas, CG16721, Tmep, MFS15, Prim2, TwdlL, bab1, TwdlB, HtrA2, Pcyt1, CG12581, wntD, Nrt,
Gdh, grn, Galk, slif, atl, nonC, CG10194, Osi3, comm2, CG6398, Nubp2, link, CG33262, CG2061, mRpL11, yki, Mhcl, CG31183, Adss, CG32037, nito, Ing3, DCAF12, CG8635, Ca-alpha1T,
TTLL3B, CG6424, Taf4, CG16813, Nepl17, Jhbp2, Hmx, ssp7, CG12177, Slimp, HERC2, trbl, HIPP1, PIG-K, CG15646, CG6290, msl-2, Trim9, stac, CG11695, CG31342, CG4293, CG44422, CG42750, Noc2,
Rcd-1r, e(y)3, odd, Eno, FBgn0041203, Shrm, Qsox1, dlt, VhaPPA1-1, Acer, IPIP, b6, CG13921, CG10151, CG9586, Raf, alpha-Spec, CG11438, nac, pes, blot, ovo, CG15445, Pka-R2, CG18404,
Dnah3, btsz, Liprin-beta, hbn, Ppa, CG1529, CG8929, janA, bnb, DCTN2-p50, CG12420, CG31710, CG31523, Tim9b, tal-3A, ssp5, CG10283, BobA, CG4452, l(1)G0004, cue, MBD-like, fand, CG15803, Tollo,
lin, CG4702, RpL23A, Tsp42Ea, CG3558, ac, E(spl)mbeta-HLH, shn, CheA29a, CG15170, mesh, Ir76b, FBgn0051713, rush, CG2321, CG8112, nan, tutl, eEF1gamma, Glo1, Pif1B, spo, wfs1, CG31909, Dcp-1,
scat, CheA84a, CREG, eIF3h, CG9775, Cad74A, mtgo, X11L, CG5276, CG6753, Vrp1, nvy, CG13558, bnk, CG7739, Lpin, Edem2, mib1, Vps24, CG1299, RpS5b, SmydA-8, Surf6, CG12237, CG44838,
lwr, fig, CG31064, brn, cib, Mkp3, Chd1, Wsck, Mtr3, PolE1, Gyc76C, Cyp18a1, ebd1, Rac1, gdl-ORF39, robo2, kermit, CG12730, Ugt36A1, CG13465, Lgr1, Nup133, Fpps, Rilpl, Rh5,
Tpc2, Z600, CG32638, Task6, tou, CG12995, Lrpprc2, kis, CG2616, CG3492, ND-PDSW, CG14427, uif, Zasp52, CG14232, CG10512, clu, CG7453, Mabi, sisA, mir-34, Cyp309a2, tld, CG1271, Mvl,
CG42335, CG5273, CG5715, Ogg1, Mgat2, sad, CG1785, Hers, CG11583, BNIP3, WASp, fd96Ca, CG14230, Glut4EF, CG16974, CG17145, prd1, CG2182, GalT1, cic, REPTOR, FBgn0262735, CG9427, CG13384, Lsp2,
CG15484, Spp, olf413, cact, Hey, Gp150, CG9471, Psa, Tpi, CG12056, CG4658, CycE, spaw, Usp30, cyst, CG7213, Hsdl2, CG11498, zld, Ama, B-H2, amon, Lac, ck, kuk,
Rab9, CG32452, ND-19, vnd, SkpB, RhoGEF3, CG1662, rumi, CG9682, mRpS22, CG13872, E(spl)m4-BFM, sdk, CG33777, Cpr47Ee, CG30105, Wdr37, Pop1, lncRNA:CR32582, CG12773, wake, SCOT, tkv, CG31937, RabGGTb,
Shab, CG9915, Cys, Lapsyn, CG14767, Nbr, CG3587, mus312, wat, CG7044, CG14864, nord, gcm2, ste24c, CG14564, mamo, CG30412, pcx, PhKgamma, meigo, CG6180, TwdlT, Tcs5, CG4630, Dlic,
CG13102, hid, Tab2, CG15878, CG4565, FBgn0001981, THADA, gsb-n, sca, CG11406, CG31223, CG13216, Vkor, CG8773, TTLL4B, Diedel, CG32533, eIF4E6, CG14511, RhoL, Sox21b, Dab, CG42671, CG10576, CG8176,
CG14879, CG11251, Ktl, insv, Ziz, CG12849, Acbp2, CG30178, ppk26, FAM21, Nin, D2hgdh, srw, CG32483, CG31441, Klp3A, CG18179, Dp, ftz, Sox102F, CG30471, Jhbp16, Cks30A, Ctl1, tsg,
CG17059, MFS9, RpS28a, pnr, CG4646, CG13653, CG18094, Sema2a, Svil, CG8388, Sec61alpha, Sema2b, CG3494, Pex11c, CG5194, Dys, CG5800, gprs, CG4198, phyl, CG30159, Asciz, gdl, Pex1, gogo,
CG2887, Liprin-alpha, l(1)sc, bun, CG12054, CG8366, Itpr, CG12289, FBgn0036546, MED6, TfIIA-L, CkIIalpha-i1, Sec61gamma, CG1236, sli, lov, NimC4, homer, sdt, Ir68a, CG6421, Osi12, egr, CRMP, NK7.1,
CG10147, Chc, CG3611, CG11357, Klf15, Kr-h2, CG6191, prd, wech, ATPsyngamma, CG5104, CG17571, Bx, Cph, Mcr, Top1, CG6429, lncRNA:CR34044, dah, tei, danr, SNCF, mof, Lasp, Ack,
Xrp1, nis, Coq7, Arglu1, Doc1, mir-iab-4, jbug, HisCl1, CG15452, zen2, Scgalpha, b, CG6885, Ype, FBgn0004009, Pgi, SCAP, CG13575, CG32280, Pex19, twin, CG31637, CG3942, CG2224, ftz-f1,
CG7884, INPP5E, Bem46, Wdr62, psq, Prosalpha2, Nhe3, sick, skl, ZnT63C, CG3097, CG11060, mir-ban, CG7271, Echs1, CG13894, CG11248, CG34330, halo, CG34195, CG2004, neur, CG13713, Nup107, Trl,
CG33140, mrva, tll, B-H1, Dnz1, PIG-O, CG14011, Hakai, Elp2, Pgant9, CG10165, CG31835, Hr4, CG14036, CG11655, CG4036, CG8066, Klp59C, Art7, Caf1-105, Rgl, CG11180, S-Lap7, CG14492, CG2162,
CG13101, raptor, Hsc70-1, wol, Tcs4, pita, nkd, Nepl7, Ptr, Axn, Bsg, mira, Mau2, Prat, RapGAP1, zfh2, CG18343, pyd, CG33096, CG15528, Rala, CG17377, E(spl)malpha-BFM, CG18269, Ptp10D,
Coop, Atg8b, CG15731, FBgn0037010, CG11076, hry, CG14926, CG42784, Dysb, ASPP, CG14014, Pbp49, CG30411, veil, Ero1L, slam, ORMDL, FBgn0000497, inaE, Cdc37, CG8173, Vha100-2, CG7484, CG31626, RpLP0-like,
Xrcc2, beat-Vc, ver, cad, twi, mir-315, Stat92E, pdm2, Traf4, CG7745, CG3634, TAF1B, Cpr, sprt, kek4, CG11122, CG13560, pk, AstC, eIF2A, Acat1, Tom, CG6154, CG6565, mts,
CG12541, hang, Ppt1, RpL24-like, Rtca, CG18540, Mlc-c, mRpL9, CG3603, CG5262, ben, spi, Vps36, Aatf, CG7841, morgue, Jon25Bi, HPS4, Hr78, esn, CG7551, Gclm, CG9257, Cdep, FBgn0024977,
CG31516, Pif1A, ed, Trp1, spdi, CG32235, hubl, Dhpr, phtm, CG15773, Naa15-16, pygo, for, CPT2, ATPsynE, bowl, CG1316, Ubr3, Rtnl1, SCCRO4, svp, CG4598, RhoGAP92B, RpS20, pod1,
GstD11, Naxe, CG14506, PolH, Spn88Eb, CG17078, Tim17b2, CG14024, MnM, upd1, Brd, CG13043, CG4199, CG11777, CG8289, siz, CG17717, CG15717, mei-38, tup, CG33679, Slu7, Sry-beta, Edg78E, mTor,
Git, raskol, Arpc3A, fax, CG31775, CG7029, CG43867, CG17260, CG11370, larp, CDase, CG9837, CG6299, Pkc98E, E(spl)m5-HLH, CG9863, FBgn0036999, Ten-m, fs(1)Ya, hth, mir-958, CG30431, dnc, lost, Samuel,
CG30461, PolA2, CG14111, CG14478, CG18132, gd, Obp69a, CG17977, scw, nerfin-1, ced-6, mir-iab-8, CG8675, RalGPS, Mnn1, CG13711, CG3434, FBgn0032915, CG7011, Nedd4, MFS16, ci, MFS14, CG11656, CG42307,
Acat2, scny, Nf1, CG42399, Pex7, Desat1, CG11034, Oseg4, CG13427, PsGEF, CG13398, RhoGEF4, CG12986, melt, zen, grh, CG8483, Ugt35D1, Nadk1a, CG13694, CG34179, SCCRO, CG5885, dve, CG2975,
Jon66Cii, CG12402, CG10321, CG34117, mgl, Krn, r2d2, Dph4, CG34224, Hacd1, CG8774, Eip78C, Doc2, Ets96B, geko, SamDC, Dll, CR14033, Blimp-1, Nak, GXIVsPLA2, CG8584, CG8520, Elba2, CG5846,
brwl, CG5191, Spec2, fwd, SERCA, Sik3, ato, Ubqn, Fbl6, Rep, CG11601, CG34348, Mical, CG42450, Axud1, SNF4Agamma, RpL13A, E(spl)m7-HLH, CG1582, CG34316, PpV, CG8031, NKAIN, CG14694, ImpL2,
Ost48, Ppi1, sc, ras, CG7556, Tango6, CG13991, Pino, ttm50, numb, nullo, His3.3B, CG15169, bchs, term, CG14805, ssx, Sfp70A4, CG7565, ncm, FBgn0028519, Sting, aurB, lilli, noc,
14-3-3zeta, Rab10, Gba1b, Esp, Gpat4, Septin5, UQCR-C2, SerRS, RhoU, EMC1, cbc, Arfip, ihog, Rad60, sob, ec, CG43394, Sry-delta, CG42404, ND-ACP, Eip63E, mfas, CG13054, Smyd4-4, MAN1,
C15, Mdr49, Art3, CG3502, Nup50, pbl, CG17575, l(3)87Df, ctrip, CG9799, CG5068, FBgn0019948, CG8841, mRpS14, Ip6k, bbg, Rap1, tna, Nrx-1, RpS24, DIP-beta, Hr39, CG13217, Oseg1, CG30015,
garz, CG3699, FBgn0005630, CG18507, Usp12-46, CG12679, unk, Xpac, Ndfip, lig, run, Suv3, CHMP2B, SoxN, mip40, lama, SdhAL, wls, CG12170, SLO2, CG17625, CG1532, AkhR, ast, pio,
CG30002, Adck5, egl, CG30161, Zip88E, CG14937, f, RhoGAP16F, FBgn0052226, CG17075, CG15473, kmr, Kdm3, dpp, CG14561, senju, lncRNA:CR9162, RhoGAPp190, Afti, hng3, dpr2, CG2865, smo, Neu2, CG33985,
CG2924, Pepck1, Kdm5, CG18128, Manf, RasGAP1, Daao2, pn, Cyp28c1, RASSF8, bard, CG14212, Gli, ebd2, p24-1, CG11417, SREBP, mst, CG17258, Smurf, al, Eip75B, Ucp4B, CG14020, Sms,
RpS3, CG17660, Rcd-1, Chi, AP-1mu, bocks, en, Oseg6, gNacalpha, Ubc7, mei-S332, ltl, CG2129, CG8191, Zpr1, Ucp4C, stj, ara, CG30350, wisp, CG13544, CSN6, CG10365

Targets from modENCODE-24-JAN-11,REDfly-18-JAN-11 (2):
rho, sim
